(S)-3-Hydroxyoctadecanoyl-CoA (cpd15204) in ModelSEED biochemistry

formula C39H66N7O18P3S, charge -4, mass 1046.0; SMILES CCCCCCCCCCCCCCC[C@H](O)CC(=O)SCCNC(=O)CCNC(=O)[C@H](O)C(C)(C)COP(=O)([O-])OP(=O)([O-])OC[C@H]1O[C@@H](n2cnc3c(N)ncnc32)[C@H](O)[C@@H]1OP(=O)([O-])[O-]; InChIKey WZMAIEGYXCOYSH-SFKGBVSGSA-J

Synonyms: (S)-3-hydroxy-stearoyl-CoA

MetaCyc CPD0-2253; BiGG 3hodcoa

Formed in:
- NADPH + H+ + 3-Oxostearoyl-CoA <=> NADP + (S)-3-Hydroxyoctadecanoyl-CoA (rxn34618)
Consumed in:
- (S)-3-Hydroxyoctadecanoyl-CoA <=> H2O + (2E)-Octadecenoyl-CoA (rxn08413, EC 4.2.1.17)
- NAD + (S)-3-Hydroxyoctadecanoyl-CoA <=> NADH + H+ + 3-Oxostearoyl-CoA (rxn08700, EC 1.1.1.35)